LMO4 (LIM domain only 4)
Homo sapiens, CollecTRI

Content: signed transcription factor to target gene interactions collected from curated and text-mined resources

Repressed targets (2):
- BRCA1 (BRCA1 DNA repair associated): TRRUST; PMID 11751867, 12925972
- DLG4 (discs large MAGUK scaffold protein 4): TRRUST; PMID 18424056

Targets with no sign in the literature, counted as activated by default (3):
- BMP7 (bone morphogenetic protein 7): TRRUST; PMID 17452977
- ESR1 (estrogen receptor 1): TRRUST; PMID 16288053
- MTA1 (metastasis associated 1): TRRUST; PMID 16288053
